Organism: Macrococcoides caseolyticum (strain JCSC5402) (Macrococcus caseolyticus)

Sub-pathway: acetyl-CoA from acetate
Step 1 of 2: Acetate kinase, gene ackA (MCCL_1378), UniProt B9E7B7, EC 2.7.2.1
  acetate + ATP = acetyl phosphate + ADP [RHEA:11352]
  Cofactors: Mg(2+), Mn(2+)
  Location: Cytoplasm
  Evidence for the pathway: by sequence model

Pathway: acetyl-CoA biosynthesis (metabolic intermediate biosynthesis) in Macrococcoides caseolyticum (strain JCSC5402) (Macrococcus caseolyticus).
